NDP-hexose (cpd01125) in ModelSEED biochemistry

formula C11H18O14P2R2, charge -2, mass 454.0; SMILES *[C@@H]1[C@H](O)[C@@H](COP(=O)([O-])OP(=O)([O-])OC2OC(CO)C(O)C(O)C2O)O[C@H]1*

Synonyms: a nucleoside diphosphate-hexose; a nucleotide diphosphate-hexose; an NDP-hexose

KEGG C01600; MetaCyc NDP-HEXOSE

Formed in:
- NTP + Hexose 1-phosphate <=> PPi + NDP-hexose (rxn02256, EC 2.7.7.28)
- NTP + beta-L-Aldose 1-phosphate <=> PPi + H+ + NDP-hexose (rxn11979, EC 2.7.7.28)
- Alpha-D-aldose-1-phosphates + Nucleoside-Triphosphates <=> PPi + NDP-hexose (rxn17706, EC 2.7.7.28)
- Hexose 1-phosphate + Nucleoside-Triphosphates <=> PPi + NDP-hexose (rxn60033)